Pathway figure: Specific nutrients and dietary manipulations affecting insulin/insulin-like growth factor signaling (IIS) pathway
Paper: Nutrients and Pathways that Regulate Health Span and Life Span. Carla Pignatti, et al. Geriatrics (Basel). 2020 Dec;5(4):95. PMC7709628, F2
Possible Homo sapiens genes, matched automatically to the figure's text: INS, IGF1, INSR, FGF21, MTOR

Caption: Specific nutrients and dietary manipulations affecting insulin/insulin-like growth factor signaling (IIS) pathway. IIS pathway activates the kinase mammalian target of rapamycin (mTOR) and promotes growth and aging. High-glycemic index foods as well as high intake of some amino acids (AAs) like leucine are the dietary components most involved in increasing insulin levels after feeding. Other AAs like methionine and tryptophan act on growth hormone-insulin-like growth factor 1 (GH-IGF1) pathway. Moreover, the downstream effector mTOR is directly stimulated by specific AAs including leucine and arginine, simple carbohydrates like glucose and fructose, and saturated fatty acids like palmitate. Other nutritional conditions suppress IIS pathway. In particular, this pathway is downregulated by caloric restriction (CR), protein restriction (PR) and by diets having a low ratio between proteins and carbohydrates (CHO), as well as by the stress-responsive hormone fibroblast growth factor 21 (FGF21). Other nutrients such as ω3-polyunsaturated fatty acids (ω3-PUFAs) cause mTOR repression by acting as negative modulators of fosfoinositide 3-chinasi (PI3K)/AKT pathway. Inhibition of mTOR may be also induced by CR, PR and low protein/CHO diets through mechanisms involving AMP-activated protein kinase (AMPK) and sirtuin (SIRT) activation.
